Possible Homo sapiens genes, matched automatically to the figure's text: MT-CO1, LTA, PGD, PGF, LTB

Caption: Overview of arachidonic acid cascade associated with inflammatory pain response. Arachidonic acid is released from cellular membranes by cytosolic phospholipase A 2(PLA 2). The free arachidonic acid can further be converted to eicosanoids by three different pathways involving lipoxygenases (LO), cyclooxygenases (COX), and the cytochrome P450 monooxygenase pathway (not shown), respectively. COX enzymes catalyse the conversion of arachidonic acid to prostaglandin G2, which is reduced to prostaglandin H 2(PGH 2). By specific prostaglandin (PG) and thromboxane (TXA 2) synthases, PGH2 is subsequently converted to different prostaglandins and thromboxane A 2. Different LO enzymes convert the arachidonic acid to biologically active metabolites such as leukotrienes and hydroperoxyeicosatetraenoic acids (HPETEs). In the leukotriene pathway, arachidonic acid is converted to 5-HPETE, which is further metabolised to the unstable leukotriene A 4(LTA 4). LTA 4 is converted to LTB 2 or the cysteinyl-containing LTC 4, LTD 4, and LTE 4. Adapted from []
Paper: Challenges in translational drug research in neuropathic and inflammatory pain: the prerequisites for a new paradigm. A. Taneja, et al. Eur J Clin Pharmacol. 2017;73(10):1219-1236. PMC5599481, F4
Pathway figure: Overview of arachidonic acid cascade associated with inflammatory pain response
